An enzyme

## Reaction
  S-adenosyl-L-methionine + emodin = S-adenosyl-L-homocysteine + questin

## Reactions in KEGG
  S-Adenosyl-L-methionine + Emodin <=> S-Adenosyl-L-homocysteine + Questin (R10472)

## Substrates
  S-adenosyl-L-methionine; emodin

## Products
  S-adenosyl-L-homocysteine; questin

This enzyme is emodin O-methyltransferase.
EC 2.1.1.283
Class: Transferases > Transferring one-carbon groups > Methyltransferases
Systematic name: S-adenosyl-L-methionine:emodin 8-O-methyltransferase
Also called: EOMT

## Comment
  The enzyme is involved in biosynthesis of the seco-anthraquinone (+)-geodin.

## History
  EC 2.1.1.283 created 2013

## References
  Chen ZG et al. Emodin O-methyltransferase from Aspergillus terreus. Arch Microbiol 158:29-34 (1992) PMID:1444712
